Kinase: DYRK1B (dual specificity tyrosine phosphorylation regulated kinase 1B)
Species: Homo sapiens
Database: PhosphoSitePlus kinase-substrate dataset
Notation: residue and position, then seven residues on each side, with modifiable residues in lower case

Substrates (10):
- SF3B1 (splicing factor 3b subunit 1): T434 PARkLtAtPtPLGGM in SF3b1 (in vivo)
- EHMT2 (euchromatic histone lysine methyltransferase 2): T555 IPRGDGVtPPAGtAA (in vivo)
- CCND1 (cyclin D1): T288 VDLACtPtDVRDVDI (in vivo)
- DYRK1B (dual specificity tyrosine phosphorylation regulated kinase 1B): Y271 CQLGQRIyQyIQsRF in Pkinase (in vivo and in vitro); Y273 LGQRIyQyIQsRFYR in Pkinase (in vivo and in vitro); S421 YEPAARIsPLGALQH in Pkinase (in vivo)
- CDKN1A (cyclin dependent kinase inhibitor 1A): S153 sMTDFyHskRrLIFS (in vivo and in vitro)
- HNF1A (HNF1 homeobox A): S249 IQRGVsPsQAQGLGS (in vitro)
- LIN52 (lin-52 DREAM MuvB core complex component): S28 FEKLDRAsPDLWPEQ in LIN52 (in vitro)
- NKX3-1 (NK3 homeobox 1): S185 KTKRkQLssELGDLE (in vitro, mouse kinase); S186 TKRkQLssELGDLEK (in vitro); S185 KTKRkQLssELGDLE (in vitro)
- H3-3A (H3.3 histone A): T45 PHryrPGtVALrEIR in Histone (in vitro)
- ID2 (inhibitor of DNA binding 2): T27 LGISRSKtPVDDPMS (in vitro)
